Organism: Homo sapiens

Complexes listed under this subunit:
- CRADD x7, [this subunit] x5 [PDB; PDB:2of5]

Subunit: PIDD1